Organism: Pseudomonas aeruginosa PAO1
Location: Cytoplasmic
General function: metabolic process, oxidation-reduction process, polysaccharide biosynthetic process, O antigen biosynthetic process, UDP-glucuronate biosynthetic process
Specific function: oxidoreductase activity, NADH dehydrogenase activity

Gene Ontology
Function: oxidoreductase activity; NADH dehydrogenase activity
Process: metabolic process; oxidation-reduction process; polysaccharide biosynthetic process; O antigen biosynthetic process; UDP-glucuronate biosynthetic process

Protein: UDP-2-acetamido-2-deoxy-d-glucuronic acid 3-dehydrogenase, WbpB UDP-2-acetamido-2-deoxy-d-glucuronic acid 3-dehydrogenase, WbpB (wbpB, PA3158)